Reaction: H2O + 2ABz-Arg-Pro-Gly-Lys-Ser-Pro-Npa-Arg <-> L-Lysine + Ser-Pro-Npa-Arg + 2ABz-Arg-Pro-Gly (SABIO-RK)
MetaNetX Reaction: MNXR172339

Mus musculus: meprin A (EC 3.4.24.18).
  H2O + 2ABz-Arg-Pro-Gly-Lys-Ser-Pro-Npa-Arg => 2ABz-Arg-Pro-Gly + Ser-Pro-Npa-Arg + L-Lysine; rate law Michaelis-Menten; pH 8.7; concentration(unknown compound) 1.6e-08 M, Km(2ABz-Arg-Pro-Gly-Lys-Ser-Pro-Npa-Arg) 0.000402 M, kcat/Km(2ABz-Arg-Pro-Gly-Lys-Ser-Pro-Npa-Arg) 6070 M^-1 s^-1, kcat 2.4 s^-1
Also curated for: Mus musculus EC 3.4.24.18 meprin A (PMID 1883833).